Ligand: Tyramine
Organism: Homo sapiens

Receptors in cell-cell communication lists:
TAAR1 (Trace amine-associated receptor 1): listed by MEBOCOST; metabolite receptor